# The Copper Ion Complexing Dithiocarbamate (Dithiocarbamate) Family (TC 2.B.99)

Transporter Classification Database family. Class 2: Electrochemical Potential-driven Transporters; subclass 2.B: Nonribosomally synthesized porters.

The Copper Ion Complexing Dithiocarbamate (Dithiocarbamate) Family These organic dithiocarbamates comprise of family of structurally related agents that can serve as ionophores, allowing the transport of heavey metals such as Cu2+ across cellular and organellar membranes (Ding and Lind 2009). Copper complexes feature among non-platinum compounds which have shown promising potential as effective anticancer drugs (Njenga et al. 2023). Cancer cells can alter their copper homeostatic processes to develop resistance to platinum-based treatments, and this leads to poaaibiities that some copper compounds can re-sensitize cancer cells to such drugs. Njenga et al. 2023 reviewed copper and copper complexes bearing dithiocarbamate ligands which may be anticancer agents. Dithiocarbamate ligands act as effective ionophores to convey the complexes of interest into cells, thereby influencing the metal homeostatic balance and inducing apoptosis. The authors focus on copper homeostasis in mammalian cells and on the current understanding of copper dysregulation in cancer ans well as recent therapeutic breakthroughs using copper coordination complexes as anticancer drugs. They also discuss the molecular foundation of the mechanisms underlying their anticancer action.